Organism: Xylella fastidiosa (strain Temecula1 / ATCC 700964)

Member: Glucose-6-phosphate isomerase, gene pgi (PD_0190), UniProt Q87EV7, EC 5.3.1.9
  alpha-D-glucose 6-phosphate = beta-D-fructose 6-phosphate [RHEA:11816]
  Location: Cytoplasm
  Evidence for the pathway: by sequence model
Member: Triosephosphate isomerase, gene tpiA (PD_0245), UniProt Q87EQ7, EC 5.3.1.1
  D-glyceraldehyde 3-phosphate = dihydroxyacetone phosphate [RHEA:18585]
  Location: Cytoplasm
  Evidence for the pathway: by sequence model

Pathway: gluconeogenesis (carbohydrate biosynthesis) in Xylella fastidiosa (strain Temecula1 / ATCC 700964).
